YNCK0012C (SGD:S000006598)
GO-CAM causal activity model. Organism: Saccharomyces cerevisiae S288C.

Annotated activities:
- YNCK0012C acts in regulation of translation in response to stress [direct assay: PMID 27609601]
- YNCK0012C acts in translational elongation [curator inference: PMID 9023104]
- YNCK0012C has ribosome binding [direct assay: PMID 27609601]
- YNCK0012C has translation repressor activity [direct assay: PMID 27609601]
- YNCK0012C has triplet codon-amino acid adaptor activity [match to sequence model: PMID 9023104]
Other statements:
- YNCK0012C (located in cytosol) [curator inference: PMID 9023104]